A compound

[Properties]
  Formula: C4H7NO2
  Exact mass: 101.0477
  Mol weight: 101.1039

[Classification]
  Lipids > FA  Fatty acyls > FA08 Fatty amides > FA0801 Primary amides

The compound described above: 3-Oxobutanamide
KEGG compound C11106
Also called: Acetoacetamide; AAA

[Cross-references]
  CAS: 5977-14-0
  PubChem: 13288
  ChEBI: 28515
  LIPIDMAPS: LMFA08010016
  NIKKAJI: J26.750C
